Mink1: innate immunity interactions
Curated in InnateDB. Organism: Mus musculus.

Complex of 291 interactors (physical association; G3bp1 rna, Mug1 rna, Sepsecs rna, Kif24 rna, Rtn3 rna, Tmem210 rna, Bpifb5 rna, Bcas1 rna, Mamld1 rna, 4933411K16Rik rna, Mfge8 rna, Tead3 rna, Cope rna, P4htm rna, Dnttip1 rna, Rab11fip2 rna, Dnajc10 rna, Src rna, Fbxo28 rna, Fstl4 rna, Mrpl15 rna, Zc3h10 rna, Mob3b rna, Mt4 rna, Bdkrb1 rna, Hmox1 rna, 6030452D12Rik rna, Ubr3 rna, Ikbke rna, Ctnna1 rna, Dcaf7 rna, Kndc1 rna, Camk1g rna, Dcaf5 rna, Hira rna, Ranbp2 rna, Kpnb1 rna, Mink1 rna, BC025446 rna, 1700019G17Rik rna, Ddx17 rna, Taar9 rna, Pgf rna, Mapk8ip2 rna, Rps2 rna, Slc25a4 rna, Chid1 rna, Slc25a1 rna, Pycrl rna, Tmprss3 rna, Gm6460 rna, Draxin rna, Tnxb rna, Fus rna, Rangap1 rna, Stk17b rna, Gtpbp6 rna, Fgfr4 rna, Miox rna, 2310061C15Rik rna, Tnrc6c rna, Nlrc5 rna, Epn1 rna, Dlst rna, Neu1 rna, Asb13 rna, Rere rna, Luc7l2 rna, Srsf1 rna, Ccnc rna, Ebf4 rna, Chd4 rna, Mknk2 rna, Hadh rna, Scarf2 rna, 2310036O22Rik rna, Acsf2 rna, Cxcr4 rna, Ddi2 rna, Mtch2 rna, Zfp692 rna, Ifngr2 rna, March6 rna, Rundc3a rna, Snhg3 rna, Kpna2 rna, Sox15 rna, BC005537 rna, Hdac10 rna, Pcsk7 rna, Npm3 rna, Pfkl rna, Gabarap rna, Serpina10 rna, Ddx51 rna, Sdk2 rna, Csnk1g2 rna, Pi4ka rna, Rnf115 rna, Sumo3 rna, Gnpat rna, Masp2 rna, Tbrg4 rna, Vamp2 rna, Sdf2l1 rna, Alg9 rna, Cth rna, Parvg rna, Tssk5 rna, Sh3rf1 rna, Zranb2 rna, Sec24c rna, Recql5 rna, Psmd6 rna, Parl rna, Rsl24d1 rna, Rnf5 rna, Mdn1 rna, Rab4b rna, Rexo1 rna, Thumpd3 rna, Atp13a2 rna, Pou2af1 rna, Timm23 rna, Chd3 rna, Tmbim6 rna, Ifrd2 rna, Srsf5 rna, Gnas rna, Smg5 rna, Hnrnpab rna, Mal rna, Pex19 rna, Srpr rna, Rnf4 rna, Olfr1163 rna, Traf2 rna, Bap1 rna, Aspa rna, Shisa5 rna, Acaca rna, Ddx50 rna, Olfr684 rna, Rbx1 rna, Coq6 rna, Dtnb rna, Eif4g1 rna, Morc2a rna, Opn5 rna, Anapc2 rna, Lrrc33 rna, Rabggtb rna, Pdia6 rna, Tcf3 rna, Glt8d1 rna, Wdr61 rna, Inhbb rna, Adnp2 rna, Ilf3 rna, Ubp1 rna, Ranbp3 rna, R3hdm1 rna, Mcm7 rna, Xrn2 rna, Hiat1 rna, Mcm4 rna, Pa2g4 rna, P2rx4 rna, Dand5 rna, Slc29a1 rna, Elovl1 rna, Ccna2 rna, Rbm38 rna, Dtymk rna, Appbp2 rna, ORF61 rna, Mef2d rna, Mkrn1 rna, Tkt rna, Ddx49 rna, Dgkz rna, Amy1 rna, Nat10 rna, Ankzf1 rna, Cabin1 rna, Ptp4a2 rna, Lactb2 rna, Pml rna, Imp3 rna, Polr2d rna, Bst2 rna, Emd rna, 2010204K13Rik rna, D4Wsu53e rna, Lrrc71 rna, Rcl1 rna, Arhgap23 rna, Ahcy rna, Bhlhe40 rna, Cyb5r1 rna, Bag3 rna, Ivns1abp rna, Lphn1 rna, Ak2 rna, Spcs3 rna, Tug1 rna, Nedd8 rna, B4galt1 rna, Pitpnm2 rna, 2410001C21Rik rna, Actc1 rna, Rasal1 rna, Rnf123 rna, TDPOZ1 rna, 1300001I01Rik rna, Xrcc6bp1 rna, Rer1 rna, Cyb5b rna, Pcnp rna, Stmn1 rna, Nup62 rna, Gna11 rna, Ncapd2 rna, Dpp7 rna, Vipas39 rna, Arfgap1 rna, Cd72 rna, Mll2 rna, Klhdc2 rna, Mll3 rna, Rmnd1 rna, 2810008D09Rik rna, Wdr77 rna, Slc35c2 rna, Tlk2 rna, Pdcd6 rna, Irf3 rna, Rgl2 rna, Rrnad1 rna, Clk1 rna, BC005624 rna, Zcchc17 rna, Fermt3 rna, Dync1li1 rna, Ing4 rna, Ace rna, Mettl22 rna, Tef rna, Dnaja3 rna, Pafah1b3 rna, Pdcd11 rna, Atp2a1 rna, Sall1 rna, Ctsa rna, Atg4d rna, Rbm6 rna, Slc25a12 rna, Psmb7 rna, Dctn2 rna, Ino80 rna, Chtop rna, Fbxl3 rna, Bmi1 rna, Csnk1d rna, Arl1 rna, Clcn4-2 rna, Tuba3a rna, Oxct1 rna, Trim25 rna, Tbc1d23 rna, Pnp rna, Mbtd1 rna, Trim11 rna, Akt3 rna, Kif1c rna, Prpsap1 rna, Smap2 rna, Larp1 rna, Olfr456 rna, Supt4h1 rna, Spata2 rna, Uhrf1bp1l rna, Sae1 rna). rna immunoprecipitation, B cell, spleen, PMID 23553835